Category: Proliferative vitreoretinopathy
Organism: Homo sapiens
Source: DisGeNet, disease

Members (2):
1. CAPN5, LRP5